Organism: Homo sapiens
Source: CORUM
Cell line: CHO cells expressing human genes
Purification: coimmunoprecipitation
Reference: PMID 23243309

Subunits (4):
- IGF1 (insulin like growth factor 1): Insulin-like growth factor 1
- IGF1R (insulin like growth factor 1 receptor): Insulin-like growth factor 1 receptor; 2 copies
- ITGAV (integrin subunit alpha V): Integrin alpha-V
- ITGB3 (integrin subunit beta 3): Integrin beta-3

Complex: IGF1-IGF1R-ITGAV-ITGB3 complex
Integrin alphaV-beta3 plays a role in IGF signaling through direct binding to IGF1 and subsequent complex formation (AlphaVBeta3-IGF1-IGF1R). AlphaVbeta3-ECM interaction is not required for IGF signaling. The complex formation occurs before IGF1R activation. IGF1R is post-translationally cleaved into an alpha and a beta chain, the insulin-like growth factor receptor is a tetramer of two alpha and two beta chains.
Synonyms: (Integrin alpha-V/beta-3)-IGF1R-IGF1 complex
Functions: cell growth; insulin-like growth factor receptor signaling pathway
Disease: IGF1 has been implicated in cancer progression.
